Subunit: TRAP1
Organism: Homo sapiens

Complexes listed under this subunit:
- SDHB, TRAP1 x2 [PDB; PDB:7klu, PDB:7kcm, PDB:7kcl, PDB:7klv]
- TRAP1 x4 [PDB; PDB:7ulk, PDB:4z1i, PDB:7u8u, PDB:7kck, PDB:5f5r, PDB:5hph, PDB:5f3k]